One subsystem of iCstr1197FB23 (BioModels MODEL2304270003), a genome-scale metabolic model of Corynebacterium striatum: 2 reactions and 3 genes.

1. Acetyl-CoA carboxylase, EC 6.4.1.2
   Acetyl-CoA + ATP + Bicarbonate → ADP + H+ + Malonyl CoA + Phosphate  (default)
   Genes: I6J27_13050 or I6J27_13290
   Rhea 11308, 11309; KEGG R00742; MetaNetX MNXR95219

2. Fatty acid  CoA ligase  hexadecanoate, EC 6.2.1.3
   ATP + CoA + Hexadecanoate (n-C16:0) → AMP + Palmitoyl-CoA (n-C16:0CoA) + Diphosphate  (default)
   Genes: I6J27_01040
   Rhea 30751, 30752; KEGG R01280; MetaNetX MNXR99153

Genes: I6J27_13050, I6J27_13290, I6J27_01040

Subsystem: Fatty acid biosynthesis